GOLGA7 (Homo sapiens): relations recorded in Comparative Toxicogenomics Database
Gene-to-gene relations here were derived automatically, often by joining two papers through a shared chemical. They need not mean that one gene acts on the other.

GOLGA7 has its expression controlled by INS [PMID 28628672].
GOLGA7 has its state changed by AQP7 [PMID 11972053, 32406909]; AQP9 [PMID 11972053, 19341753, 32406909]; AS3MT [PMID 28537708, 32406909]; CTSL [PMID 23968587, 32406909]; GSTO1 [PMID 16930657, 32406909]; PNP [PMID 12928150, 19248796, 32406909]; SLCO1B1 [PMID 16479312, 32406909].
GOLGA7 is affected by 3-isobutyl-1-methyl-7H-xanthine [PMID 28628672]; Lactic Acid [PMID 30851411]; arsenite(3-) [PMID 32406909]; bisphenol A [PMID 28628672]; cobalt dichloride [PMID 19320972, 19376846]; copper(II) sulfate [PMID 19549813]; dexamethasone [PMID 28628672]; disodium selenite [PMID 18175754]; doxorubicin [PMID 29803840]; glycidyl methacrylate [PMID 36641056]; indometacin [PMID 28628672]; ivermectin [PMID 32959892]; sodium arsenite [PMID 29319823]; valproic acid [PMID 29154799].
GOLGA7 is in a complex with G3BP1.